Peptidoglycan biosynthesis in Mycolicibacterium smegmatis (Mycobacterium smegmatis)

Class: Cell wall biogenesis

Member: D-alanine--D-alanine ligase, gene ddl, UniProt Q9ZGN0, EC 6.3.2.4
  2 D-alanine + ATP = D-alanyl-D-alanine + ADP + phosphate + H(+) [RHEA:11224]
  Cofactors: Mg(2+), Mn(2+)
  Location: Cytoplasm
  Evidence for the pathway: by sequence model
Member: UDP-N-acetylglucosamine 1-carboxyvinyltransferase, gene murA, UniProt Q59561, EC 2.5.1.7
  phosphoenolpyruvate + UDP-N-acetyl-alpha-D-glucosamine = UDP-N-acetyl-3-O-(1-carboxyvinyl)-alpha-D-glucosamine + phosphate [RHEA:18681]
  Location: Cytoplasm
